STAT4
Organism: Homo sapiens
Identifier: Q14765
Protein name: Signal transducer and activator of transcription 4

Regulation collected from pathway and interaction resources:
MAPK14 (Mitogen-activated protein kinase 14) activates STAT4 [HPRD, HPRD-phos, NCI-PID, PhosphoPoint, PhosphoSite, SIGNOR, SPIKE, SignaLink3, Wang, iPTMnet, phosphoELM; PMID 10961885, 10903740, 12213961, 17502367, 19324872, 23331499]
RIPK2 (Receptor-interacting serine/threonine-protein kinase 2) activates STAT4 [NCI-PID, Wang; PMID 11894097, 7638186, 7722452, 9890938]
JAK2 (Tyrosine-protein kinase JAK2) activates (majority of sources) or inhibits STAT4 [KEGG-MEDICUS, REACH, SIGNOR, SignaLink3, Sparser, Wang, iPTMnet; PMID 16324152, 33793419, 23331499]
PIAS2 (E3 SUMO-protein ligase PIAS2) activates (majority of sources) or inhibits STAT4 [HPRD, SPIKE, SignaLink3, Wang; PMID 12716907, 16189514, 23331499]
IL12RB1 (Interleukin-12 receptor subunit beta-1) activates (majority of sources) or inhibits STAT4 [HPRD, KEGG, SPIKE, Wang; PMID 10415122, 16189514]
IL12RB2 (Interleukin-12 receptor subunit beta-2) activates (majority of sources) or inhibits STAT4 [HPRD, InnateDB, KEGG, Lit-BM-17, Wang; PMID 10415122, 9890938]
MAP2K6 (Dual specificity mitogen-activated protein kinase kinase 6) activates STAT4 [HPRD, HPRD-phos, PhosphoPoint, PhosphoSite, REACH, SIGNOR, iPTMnet, phosphoELM; PMID 10961885, 25798064]
SOCS3 (Suppressor of cytokine signaling 3) activates STAT4 [SignaLink3; PMID 14559241, 23331499]
TYK2 (Non-receptor tyrosine-protein kinase TYK2) activates (majority of sources) or inhibits STAT4 [Cui2007, REACH, RLIMS-P, SIGNOR, SignaLink3, Sparser, Wang; PMID 16324152, 23331499]
HLX (H2.0-like homeobox protein) inhibits STAT4 [NCI-PID, Wang; PMID 17110450]
Signalling regulators without a cited paper, each inhibits STAT4: CISH, IL12A, IL12B, IL18, IL18R1, IL18RAP, PIAS1, PIAS3, PIAS4, TBX21 [Wang]
Signalling regulators without a cited paper, each activates STAT4: EBI3, IFNA1, IL23A, IL23R, IL27, IL27RA, IL6ST, SPHK2 [Wang]; JAK1, JAK3 [KEGG-MEDICUS, Wang]; JAK2+TYK2 [KEGG-MEDICUS]
GATA3 (Trans-acting T-cell-specific transcription factor GATA-3) represses transcription of STAT4 [GEREDB, TRRUST, DoRothEA confidence D; PMID 15251440, 18691059, 19124743, 21632975]
TBX21 (T-box transcription factor TBX21) induces transcription of STAT4 [ExTRI, KEGG; PMID 18993086, 19324016]
AR (Androgen receptor) regulates transcription of STAT4 [HTRIdb; PMID 20610535]
CREB1 (Cyclic AMP-responsive element-binding protein 1) induces transcription of STAT4 [ExTRI, NTNU.Curated; PMID 16301617]
FOXP3 (Forkhead box protein P3) regulates transcription of STAT4 [HTRIdb; PMID 20554955]
NFKB1 complex induces transcription of STAT4 [ExTRI, TRRUST; PMID 17046972]
NFKB1 (Nuclear factor NF-kappa-B p105 subunit) induces transcription of STAT4 [TRRUST, DoRothEA confidence D; PMID 17046972]
NFKB1+NFKB2 complex induces transcription of STAT4 [ExTRI, TRRUST; PMID 17046972]
NFKB1+REL complex induces transcription of STAT4 [ExTRI, TRRUST; PMID 17046972]
NFKB1+RELA complex induces transcription of STAT4 [ExTRI, TRRUST; PMID 17046972]
NFKB1+RELB complex induces transcription of STAT4 [ExTRI, TRRUST; PMID 17046972]
NFKB2 complex induces transcription of STAT4 [ExTRI, TRRUST; PMID 17046972]
NFKB2+REL complex induces transcription of STAT4 [ExTRI, TRRUST; PMID 17046972]
NFKB2+RELA complex induces transcription of STAT4 [ExTRI, TRRUST; PMID 17046972]
NFKB2+RELB complex induces transcription of STAT4 [ExTRI, TRRUST; PMID 17046972]
POU2F1 (POU domain, class 2, transcription factor 1) induces transcription of STAT4 [ExTRI, NTNU.Curated; PMID 16301617]
REL complex induces transcription of STAT4 [ExTRI, TRRUST; PMID 17046972]
RELA complex induces transcription of STAT4 [ExTRI, TRRUST; PMID 17046972]
RELA (Transcription factor p65) induces transcription of STAT4 [TRRUST, DoRothEA confidence D; PMID 17046972]
RELA+RELB complex induces transcription of STAT4 [ExTRI, TRRUST; PMID 17046972]
RELB complex induces transcription of STAT4 [ExTRI, TRRUST; PMID 17046972]
REL+RELA complex induces transcription of STAT4 [ExTRI, TRRUST; PMID 17046972]
REL+RELB complex induces transcription of STAT4 [ExTRI, TRRUST; PMID 17046972]
SP1 (Transcription factor Sp1) induces transcription of STAT4 [ExTRI, NTNU.Curated; PMID 16301617]
hsa-miR-141-3p targets the mRNA of STAT4 [miRTarBase; PMID 24732377, 33552256, 34893064]
hsa-miR-200a-3p targets the mRNA of STAT4 [miRTarBase; PMID 33552256]
Phosphorylation at Tyr693 by JAK2 [REACH, SIGNOR, Sparser; PMID 16324152, 33793419]; TYK2 [REACH, RLIMS-P, SIGNOR, Sparser; PMID 16324152]
Phosphorylation at Ser721 by MAPK14 [HPRD, KEA, NCI-PID, SIGNOR, phosphoELM; PMID 10961885, 10903740, 12213961, 17502367]; MAP2K6 [HPRD, KEA, REACH, SIGNOR, phosphoELM; PMID 10961885, 25798064]
Binding partners, no direction known: CREBBP [HPRD, Wang; PMID 14660657]; IL12RB1 [KEGG]; IL2 [KEGG]; JUN [HPRD, Wang; PMID 11801649]; NMI [HPRD, SPIKE; PMID 9989503, 16189514, 17085014]; STAT1 [BioGRID, HINT; PMID 21826217, 33961781]; STAT3 [HPRD, InnateDB, Wang; PMID 15522880]; STAT4 [DIP, HINT, HPRD; PMID 18591661, 14704793]; TRIM28 [SPIKE; PMID 18381204]

Intercellular roles and location: intracellular
NetPath pathways: Interleukin-2 (IL-2); T Cell Receptor (TCR); Thymic stromal lymphopoietin (TSLP)
SignaLink pathways: JAK/STAT